N(6)-(1,2-dicarboxyethyl)-AMP (cpd39969) in ModelSEED biochemistry

formula C14H14N5O11P, charge -4; SMILES O=C([O-])CC(Nc1ncnc2c1ncn2[C@@H]1O[C@H](COP(=O)([O-])[O-])[C@@H](O)[C@H]1O)C(=O)[O-]; InChIKey OFBHPPMPBOJXRT-DPXQIYNJSA-J

Synonyms: N(6)-(1,2-dicarboxylatoethyl)-AMP tetraanion; N-(1,2-dicarboxylatoethyl)-5'-O-phosphonatoadenosine

ChEBI 57567

Formed in:
- GTP + L-Aspartate + IMP <=> Phosphate + GDP + 2 H+ + N(6)-(1,2-dicarboxyethyl)-AMP (rxn49011)
Consumed in:
- N(6)-(1,2-dicarboxyethyl)-AMP <=> AMP + Fumarate (rxn49099)